Relations of Homo sapiens MRPS23 in Comparative Toxicogenomics Database, through Pathway Commons
This database curates links between chemicals and genes. Its gene-to-gene pairs are inferred by rule, often only because both genes are linked to the same chemical, so the cited papers may not show a direct effect.

MRPS23 has its state changed by AQP7 [PMID 11972053, 32406909]; AQP9 [PMID 11972053, 19341753, 32406909]; AS3MT [PMID 28537708, 32406909]; CTSL [PMID 23968587, 32406909]; GSTO1 [PMID 16930657, 32406909]; PNP [PMID 12928150, 19248796, 32406909]; SLCO1B1 [PMID 16479312, 32406909].
MRPS23 is affected by Bisphenol B [PMID 34186270]; CGP 52608 [PMID 28238834]; N(alpha)-methyl-L-tryptophan [PMID 31054353]; Resveratrol [PMID 23557933]; aflatoxin B1 [PMID 19770486, 27153756]; aristolochic acid A [PMID 33212167]; arsenite(3-) [PMID 32406909]; atrazine [PMID 22378314]; bisphenol A [PMID 29275510, 30816183, 32528016, 33670352]; bisphenol F [PMID 34186270]; cadmium atom [PMID 35301059]; copper(II) sulfate [PMID 19549813]; cyclosporin A [PMID 20106945]; ivermectin [PMID 32959892]; lipopolysaccharide [PMID 31059760]; paracetamol [PMID 25704631, 31059760]; ribonucleotide; sodium arsenite [PMID 34032870]; urethane [PMID 28818685]; valproic acid [PMID 23179753, 29154799].
MRPS23 is in a complex with G3BP1; RORA.